An enzyme

## Reaction
* S-adenosyl-L-methionine + an N1-methylpseudouridine in rRNA = S-methyl-5'-thioadenosine + an N1-methyl-N3-[(3S)-3-aminocarboxypropyl]-pseudouridine in rRNA

## Substrates
* S-adenosyl-L-methionine; N1-methylpseudouridine in rRNA

## Products
* S-methyl-5'-thioadenosine; N1-methyl-N3-[(3S)-3-aminocarboxypropyl]-pseudouridine in rRNA

This enzyme is rRNA small subunit aminocarboxypropyltransferase.
EC 2.5.1.157
Class: Transferases > Transferring alkyl or aryl groups, other than methyl groups > Transferring alkyl or aryl groups, other than methyl groups (only sub-subclass identified to date)
Systematic name: S-adenosyl-L-methionine:rRNA N1-methylpseudouridine 3-[(3S)-3-amino-3-carboxypropyl]transferase
Also called: TSR3 (gene name)

## Comment
* The enzyme, found in all eukaryotes and some archaea, catalyses the final step in production of the modified rRNA nucleotide N1-methyl-N3-[(3S)-aminocarboxypropyl]-pseudouridine (m1acp3psi). This modified nucleotide is present in the small subunit of ribosomal RNA (18S in eukaryotes and 16S in archaea). cf. EC 2.5.1.114, tRNAPhe (4-demethylwyosine37-C7) aminocarboxypropyltransferase, and EC 2.5.1.108, 2-(3-amino-3-carboxypropyl)histidine synthase.

## Orthologs
* rRNA small subunit aminocarboxypropyltransferase (TSR3, K09140): human TSR3; budding yeast TSR3; Arabidopsis AT5G10070

## History
* EC 2.5.1.157 created 2023

## References
* Meyer B et al. Ribosome biogenesis factor Tsr3 is the aminocarboxypropyl transferase responsible for 18S rRNA hypermodification in yeast and humans. Nucleic Acids Res 44:4304-16 (2016) PMID:27084949
